MNXR194649: reaction in the MetaNetX namespace

Reaction: L-cysteinyl-[protein] (MNXM1089926) + S-nitroso-L-cysteinyl-[GAPDH] (MNXM1135060) = L-cysteinyl-[GAPDH] (MNXM1135059) + S-nitroso-L-cysteinyl-[protein] (MNXM1135061)
Not balanced or not checked.
Compounds:
- L-cysteinyl-[protein] (MNXM1089926; rheaG:10131)
- S-nitroso-L-cysteinyl-[GAPDH] (MNXM1135060; rheaG:17090)
- L-cysteinyl-[GAPDH] (MNXM1135059; rheaG:17089)
- S-nitroso-L-cysteinyl-[protein] (MNXM1135061; rheaG:17091)

The same reaction in each source database:
- Rhea 66684: S-nitroso-L-cysteinyl-[GAPDH] + L-cysteinyl-[protein] = L-cysteinyl-[GAPDH] + S-nitroso-L-cysteinyl-[protein]
